Biosynthesis and metabolism of 5'-Methylthioadenosine (MTA)
5'-Methylthioadenosine and Cancer: old molecules, new understanding. Yaofeng Li, et al. J Cancer. 2019;10(4):927-936. PMC6400808, F2

Biosynthesis and metabolism of 5'-Methylthioadenosine (MTA). The left circle shows the MET cycle. The right circle illustrates polyamine synthesis. Green lines denote the MET salvage pathway from MTA to MET. Enzymes are shown in italics.

Candidate Homo sapiens genes, from OCR of the figure and alias matching: ODC1, SLC25A21, ACAT1, MAT1A, MTAP, ATP8A2
